kir
Organism: Homo sapiens
Source: Surfaceome, functional category of intercellular communication
Parent category: receptor

Members (15):
- KIR2DL1, KIR2DL2, KIR2DL3, KIR2DL4, KIR2DL5A, KIR2DL5B, KIR2DS1, KIR2DS2, KIR2DS3, KIR2DS4, KIR2DS5, KIR3DL1, KIR3DL2, KIR3DL3, KIR3DS1